MNXR198839: alkaline phosphatase

Reaction: aldehydo-D-glucose (MNXM1364062) + phosphate (MNXM9) = D-glucose 6-phosphate (MNXM1364111) + H2O (WATER)
Mass and charge balanced.
EC numbers: 3.1.3; 3.1.3.1 (alkaline phosphatase); 3.1.3.104 (5-amino-6-(5-phospho-D-ribitylamino)uracil phosphatase); 3.1.3.2 (acid phosphatase); 3.1.3.23 (sugar-phosphatase); 3.1.3.25 (inositol-phosphate phosphatase); 3.1.3.29 (N-acylneuraminate-9-phosphatase); 3.1.3.9 (glucose-6-phosphatase)

The same reaction in each source database:
- SABIO-RK 7713: H2O + Glucose 6-phosphate = Phosphate + Glucose
